Organism: Aeromonas hydrophila subsp. hydrophila ATCC 7966
Source: RegPrecise 3
Regulator type: Transcription factor
Regulation mode: activator (repressor)
Size: 49 genes in 16 operons
Method: comparative genomics reconstruction; positions are relative to the first gene's start codon

Regulated operons:
Operon nrfA-nrfB-nrfC-nrfD-nrfE-nrfF-nrfG
  Site: TACCCATTTGGTAATA at -160 (score 4.5)
  nrfA (AHA_2464): Nitrite reductase, cytochrome c(552)
  nrfB (AHA_2465): Cytochrome c-type protein NrfB precursor
  nrfC (AHA_2466): Nitrite reductase, Fe-S center subunit
  nrfD (AHA_2467): Nitrite reductase, NrfD component
  nrfE (AHA_2468): Nitrite reductase, cytochrome c-type heme lyase subunit nrfE
  nrfF (AHA_2469): Putative thiol:disulfide oxidoreductase, nitrite reductase complex assembly
  nrfG (AHA_2470): Nitrite reductase, cytochrome c-type heme lyase subunit nrfG
Operon torY-torZ
  Sites: TACCTCTCAATGGATA at -56 (score 4.8); TACTACTATATTGGTA at -42 (score 4.4)
  torY (AHA_4048): Biotin sulfoxide reductase, cytochrome c-type
  torZ (AHA_4049): Biotin sulfoxide reductase
Operon focA-pflB
  Site: TACCTCTTAGGGGGTT at -285 (score 4.7)
  focA (AHA_1942): Formate transporter, FNT family
  pflB (AHA_1941): Pyruvate formate-lyase (EC 2.3.1.54)
Operon dcuB
  Site: TAACCCTTTAGGGCTA at -90 (score 4.7)
  dcuB (AHA_1485): C4-dicarboxylate transporter
Operon ompW
  Site: TATCTATTTCTTGGTA at -107 (score 4.3)
  ompW (AHA_3953): Outer membrane protein W precursor
Operon nirB-nirD-nirC-cysG
  Sites: TACCTATTTATGTATA at -115 (score 4.4); TACCCCTGAGGGGATA at -80 (score 4.7)
  nirB (AHA_4118): Nitrite reductase large subunit (EC 1.7.1.4)
  nirD (AHA_4119): Nitrite reductase small subunit (EC 1.7.1.4)
  nirC (AHA_4120): Nitrite transporter, FNT family
  cysG (AHA_4121): Siroheme synthase / Precorrin-2 oxidase (EC 1.3.1.76) / Sirohydrochlorin ferrochelatase (EC 4.99.1.4) / Uroporphyrinogen-III methyltransferase (EC 2.1.1.107)
Operon napF2
  Site: TAACCCCTAATAGGTA at -28 (score 4.6)
  napF2 (AHA_0251): Periplasmic nitrate reductase, ferredoxin-type protein NapF
Operon nhaP
  Site: TACTCATAAATAGGTA at -100 (score 4.4)
  nhaP (AHA_0431): Predicted Na+/H+ antiporter
Operon napF-napD-napA-napG-napH-napB-napC
  Site: TATCTCCCTGGTGGTA at -125 (score 4.2)
  napF (AHA_1584): Periplasmic nitrate reductase, ferredoxin-type protein NapF
  napD (AHA_1585): Periplasmic nitrate reductase component NapD
  napA (AHA_1586): Periplasmic nitrate reductase precursor (EC 1.7.99.4)
  napG (AHA_1587): Periplasmic nitrate reductase, ferredoxin-type protein NapG
  napH (AHA_1588): Periplasmic nitrate reductase, polyferredoxin NapH
  napB (AHA_1589): Nitrate reductase cytochrome c550-type subunit
  napC (AHA_1590): Cytochrome c-type protein NapC
Operon adhB
  Site: TACCACTTAATGGCTA at -33 (score 4.8)
  adhB (AHA_1463): Alcohol dehydrogenase, iron-containing (EC 1.1.1.1)
Operon pckA
  Site: TACCACCTAAGTGATA at -66 (score 4.7)
  pckA (AHA_0565): Phosphoenolpyruvate carboxykinase (EC 4.1.1.49)
Operon dcuC
  Site: TACCCCTTATTGGATA at -121 (score 5)
  dcuC (AHA_1917): C4-dicarboxylate transporter
Operon pdhR-aceE-aceF-lpdA
  Site: TACCCCTTAAGTGGCA at -124 (score 4.8)
  pdhR (AHA_3864): Pyruvate utilization transcriptional regulator PdhR, GntR family
  aceE (AHA_3863): Pyruvate dehydrogenase E1 component (EC 1.2.4.1)
  aceF (AHA_3862): Dihydrolipoamide acetyltransferase component of pyruvate dehydrogenase complex (EC 2.3.1.12)
  lpdA (AHA_3861): Dihydrolipoamide dehydrogenase of pyruvate dehydrogenase complex (EC 1.8.1.4)
Operon nqrA-nqrB-nqrC-nqrD-nqrE-nqrF
  Site: TACCTATTTTTGGGTA at -297 (score 4.8)
  nqrA (AHA_1136): Na(+)-translocating NADH-quinone reductase, subunit A (EC 1.6.5.-)
  nqrB (AHA_1137): Na(+)-translocating NADH-quinone reductase, subunit B (EC 1.6.5.-)
  nqrC (AHA_1138): Na(+)-translocating NADH-quinone reductase, subunit C (EC 1.6.5.-)
  nqrD (AHA_1139): Na(+)-translocating NADH-quinone reductase, subunit D (EC 1.6.5.-)
  nqrE (AHA_1140): Na(+)-translocating NADH-quinone reductase, subunit E (EC 1.6.5.-)
  nqrF (AHA_1141): Na(+)-translocating NADH-quinone reductase, subunit F (EC 1.6.5.-)
Operon hybO-hybA-hybB-hybC-hybD-hybE
  Site: TACCCCCTAGTGGGTA at -205 (score 4.9)
  hybO (AHA_2526): Hydrogenase II, small subunit (EC 1.12.99.6)
  hybA (AHA_2525): Hydrogenase II, FeS ferredoxin-type component (EC 1.12.99.6)
  hybB (AHA_2524): Hydrogenase II, cytochrome b type component (EC 1.12.99.6)
  hybC (AHA_2523): Hydrogenase II, large subunit (EC 1.12.99.6)
  hybD (AHA_2522): Hydrogenase II, predicted maturation peptidase (EC 1.12.99.6)
  hybE (AHA_2521): Hydrogenase II, maturation chaperone (EC 1.12.99.6)
Operon frdA-frdB-frdC-frdD
  Sites: TAATTCTTATTAAATA at -315 (score 4); TATCCCTAAGGAGGCA at -19 (score 4.3)
  frdA (AHA_3208): Fumarate reductase subunit A (EC 1.3.5.4)
  frdB (AHA_3209): Fumarate reductase subunit B (EC 1.3.5.4)
  frdC (AHA_3210): Fumarate reductase subunit C (EC 1.3.5.4)
  frdD (AHA_3211): Fumarate reductase subunit D (EC 1.3.5.4)

Regulon: NarP regulon
Biological process: Nitrate and nitrite respiration
Effector: Nitrite; Nitrate
Regulator family: LuxR
Regulator locus tag: AHA_1581
Regulog: NarP - Psychromonadaceae/Aeromonadales
